11 reactions in ModelSEED biochemistry, ordered through shared intermediates.

1. 10 Isopentenyldiphosphate + Farnesyldiphosphate => 10 PPi + all-trans-tridecaprenyl diphosphate
  Trans-dodecaprenyltranstransferase, rxn25521; EC 2.5.1.-
2. H+ + 1-4-Dihydroxy-2-naphthoate + all-trans-tridecaprenyl diphosphate => CO2 + PPi + DMKH2-13
  RXN-9365.c, rxn21349; EC 2.5.1.74
3. S-Adenosyl-L-methionine + DMKH2-13 <=> S-Adenosyl-homocysteine + H+ + MKH2-13
  RXN-9366.c, rxn25522; EC 2.1.1.163
4. (nothing) => Chorismate
  unnamed reaction, rxn45134; EC 5.4.4.2
5. Chorismate <=> Isochorismate
  chorismate hydroxymutase, rxn01258; EC 5.4.4.2, 5.4.99.6; dG'0 0.2 +/- 0.1 kcal/mol (openTECR)
6. 2-Oxoglutarate + H+ + Isochorismate <=> CO2 + 2-Succinyl-5-enolpyruvyl-6-hydroxy-3-cyclohexene-1-carboxylate
  2-succinyl-5-enolpyruvyl-6-hydroxy-3-cyclohexene-1-carboxylate synthase, rxn11702; EC 2.2.1.9
7. 2-Succinyl-5-enolpyruvyl-6-hydroxy-3-cyclohexene-1-carboxylate => Pyruvate + SHCHC
  2-succinyl-6-hydroxy-2,4-cyclohexadiene-1-carboxylate synthase, rxn11703; EC 4.2.99.20
8. SHCHC => H2O + Succinylbenzoate
  (1R,6R)-6-hydroxy-2-succinylcyclohexa-2,4-diene-1-carboxylate hydrolyase (2-succinylbenzoate-forming), rxn02832; EC 4.2.1.113
9. ATP + CoA + Succinylbenzoate <=> PPi + AMP + Succinylbenzoyl-CoA
  O-Succinylbenzoate:CoA ligase (AMP-forming), rxn02831; EC 6.2.1.26; dG'0 -3.2 +/- 1.6 kcal/mol (dGPredictor)
10. H+ + Succinylbenzoyl-CoA => H2O + 1,4-Dihydroxy-2-naphthoyl-CoA
  4-(2-carboxyphenyl)-4-oxobutanoyl-CoA dehydratase (cyclizing), rxn05024; EC 4.1.3.36
11. H2O + 1,4-Dihydroxy-2-naphthoyl-CoA => CoA + H+ + 1-4-Dihydroxy-2-naphthoate
  1,4-dihydroxy-2-naphthoyl-CoA hydrolase, rxn05023; EC 3.1.2.28; dG'0 -6.9 +/- 0.4 kcal/mol (eQuilibrator)

These steps belong to the MetaCyc pathway superpathway of menaquinol-13 biosynthesis.
Classes: Menaquinol Biosynthesis; Quinol and Quinone Biosynthesis; Cofactor, Prosthetic Group, Electron Carrier, and Vitamin Biosynthesis
Contains: 2-carboxy-1,4-naphthoquinol biosynthesis; menaquinol-13 biosynthesis; tridecaprenyl diphosphate biosynthesis